Pathway figure: Schematic of the proposed non-canonical Wnt signaling pathway induced in the ceca from experimental chickens with persistent colonization by Salmonella Enteritidis
Paper: A Role for the Non-Canonical Wnt-β-Catenin and TGF-β Signaling Pathways in the Induction of Tolerance during the Establishment of a Salmonella enterica Serovar Enteritidis Persistent Cecal Infection in Chickens. Michael H. Kogut, et al. Front Vet Sci. 2015;2:33. PMC4672200, F3
Text mining of the figure suggests these Homo sapiens genes: WNT5A, CAMK2A, CTNNB1

Caption: A schematic of the proposed non-canonical Wnt signaling pathway induced in the ceca from experimental chickens with persistent colonization by Salmonella Enteritidis.
